MIBiG BGC0002718: madurastatin A2, madurastatin E1, madurastatin F, madurastatin G1 and 1 more

Organism: Actinomadura sp. RB99 (NCBI taxon 2691577)
Biosynthetic class: NRPS, Type I
Locus: JABMCA010000006.1, positions 124728-156364
Annotation: completeness unknown, quality questionable.

Compounds
- madurastatin A2: bioactivity: siderophore
- madurastatin E1: bioactivity: siderophore
- madurastatin F: bioactivity: siderophore
- madurastatin G1: bioactivity: siderophore
- madurastatin A1: bioactivity: antibacterial, siderophore

Genes, in cluster order
- dmdB_2 (amrb99_16240, MBD2892711.1; 548 aa, - strand): 3-methylmercaptopropionyl-CoA ligase. predicted role: biosynthetic, additional; domain order AMP-binding; EC 6.2.1.44
- amrb99_16250 (MBD2892712.1; 150 aa, - strand): putative enoyl-CoA hydratase 1. EC 4.2.1.17
- amrb99_16260 (MBD2892713.1; 346 aa, - strand): hypothetical protein. predicted role: biosynthetic, additional; domains APH
- amrb99_16270 (MBD2892714.1; 113 aa, + strand): hypothetical protein
- amrb99_16280 (MBD2892715.1; 560 aa, + strand): hypothetical protein. predicted role: transport
- amrb99_16290 (MBD2892716.1; 155 aa, + strand): hypothetical protein. predicted role: regulatory
- yfmO_1 (amrb99_16300, MBD2892717.1; 422 aa, + strand): Multidrug efflux protein YfmO. predicted role: transport
- amrb99_16310 (MBD2892718.1; 290 aa, + strand): hypothetical protein
- mbtH_1 (amrb99_16320, MBD2892719.1; 65 aa, - strand): Protein MbtH. predicted role: biosynthetic, additional
- pvdA (amrb99_16330, MBD2892720.1; 433 aa, - strand): L-ornithine N(5)-monooxygenase. predicted role: biosynthetic; domains Orn_monoox, Pyr_redox_2; EC 1.14.13.195
- fpuA (amrb99_16340, MBD2892721.1; 338 aa, - strand): Petrobactin-binding protein FpuA. predicted role: transport
- dltA_1 (amrb99_16350, MBD2892722.1; 4036 aa, - strand): D-alanine--D-alanyl carrier protein ligase. predicted role: biosynthetic; domain order Condensation_LCL - AMP-binding - PCP - Condensation_LCL - AMP-binding - PCP - Condensation_DCL - AMP-binding - nMT - PCP - Condensation_LCL - PCP; EC 6.2.1.54
- mbtI (amrb99_16360, MBD2892723.1; 436 aa, + strand): Salicylate synthase. predicted role: biosynthetic; domains SalSyn; EC 5.4.99.5
- dhbE (amrb99_16370, MBD2892724.1; 537 aa, - strand): 2,3-dihydroxybenzoate-AMP ligase. predicted role: biosynthetic, additional; domain order AMP-binding; EC 6.3.2.-
- panD_1 (amrb99_16380, MBD2892725.1; 135 aa, - strand): Aspartate 1-decarboxylase. EC 4.1.1.11
- entS_2 (amrb99_16390, MBD2892726.1; 428 aa, + strand): Enterobactin exporter EntS. predicted role: transport
- mbtB (amrb99_16400, MBD2892727.1; 1124 aa, - strand): Phenyloxazoline synthase MbtB. predicted role: biosynthetic; domain order PP-binding - Heterocyclization - AMP-binding - PCP; EC 6.3.2.-

References: PMID 35404539, doi:10.1002/chem.202200612, doi:10.7164/antibiotics.57.125